3-oxochol-4-en-22-oate + ATP + CoA = 3-oxochol-4-en-22-oyl-CoA + AMP + diphosphate
Rhea reaction RHEA:43872

Left side:
- 3-oxochol-4-en-22-oate [3-oxo-23,24-bisnorchol-4-en-22-oate]: CHEBI:83777; formula C22H31O3, charge -1; SMILES C[C@H](C(=O)[O-])[C@H]1CC[C@H]2[C@@H]3CCC4=CC(=O)CC[C@]4(C)[C@H]3CC[C@]12C
- ATP [ATP(4−)]: CHEBI:30616; formula C10H12N5O13P3, charge -4; SMILES Nc1ncnc2c1ncn2[C@@H]1O[C@H](COP(=O)([O-])OP(=O)([O-])OP(=O)([O-])[O-])[C@@H](O)[C@H]1O
- CoA [coenzyme A(4−)]: CHEBI:57287; formula C21H32N7O16P3S, charge -4; SMILES CC(C)(COP(=O)([O-])OP(=O)([O-])OC[C@H]1O[C@@H](n2cnc3c(N)ncnc32)[C@H](O)[C@@H]1OP(=O)([O-])[O-])[C@@H](O)C(=O)NCCC(=O)NCCS
Right side:
- 3-oxochol-4-en-22-oyl-CoA [3-oxo-23,24-bisnorchol-4-en-22-oyl-CoA(4−)]: CHEBI:83792; formula C43H62N7O18P3S, charge -4; SMILES C[C@H](C(=O)SCCNC(=O)CCNC(=O)[C@H](O)C(C)(C)COP(=O)([O-])OP(=O)([O-])OC[C@H]1O[C@@H](n2cnc3c(N)ncnc32)[C@H](O)[C@@H]1OP(=O)([O-])[O-])[C@H]1CC[C@H]2[C@@H]3CCC4=CC(=O)CC[C@]4(C)[C@H]3CC[C@]12C
- AMP [adenosine 5'-monophosphate(2−)]: CHEBI:456215; formula C10H12N5O7P, charge -2; SMILES Nc1ncnc2c1ncn2[C@@H]1O[C@H](COP(=O)([O-])[O-])[C@@H](O)[C@H]1O
- diphosphate [diphosphate(3−)]: CHEBI:33019; formula HO7P2, charge -3; SMILES O=P([O-])([O-])OP(=O)([O-])O
Reaction SMILES (left to right): [H][C@@]12CC/C3=C/C(=O)CC[C@]3(C)[C@@]1([H])CC[C@@]1(C)[C@@]2([H])CC[C@]1([H])[C@H](C)C(=O)[O-].NC1=NC=NC2=C1N=CN2[C@@H]1O[C@H](COP(=O)([O-])OP(=O)([O-])OP(=O)([O-])[O-])[C@@H](O)[C@H]1O.CC(C)(COP(=O)([O-])OP(=O)([O-])OC[C@H]1O[C@@H](N2C=NC3=C2N=CN=C3N)[C@H](O)[C@@H]1OP(=O)([O-])[O-])[C@@H](O)C(=O)NCCC(=O)NCCS>>[H][C@@]12CCC3=CC(=O)CC[C@]3(C)[C@@]1([H])CC[C@@]1(C)[C@@]2([H])CC[C@]1([H])[C@]([H])(C)C(=O)SCCNC(=O)CCNC(=O)[C@H](O)C(C)(C)COP(=O)([O-])OP(=O)([O-])OC[C@H]1O[C@@H](N2C=NC3=C2N=CN=C3N)[C@H](O)[C@@H]1OP(=O)([O-])[O-].NC1=NC=NC2=C1N=CN2[C@@H]1O[C@H](COP(=O)([O-])[O-])[C@@H](O)[C@H]1O.O=P([O-])([O-])OP(=O)([O-])O
Status: approved, chemically balanced.
Cross-references: MetaCyc RXN-21475
Specific form of: a carboxylate + ATP + CoA = an acyl-CoA + AMP + diphosphate (RHEA:24336)

Enzymes curated in Swiss-Prot (1 proteins, 1 organisms):
- Rhodococcus jostii (strain RHA1): casI, Steroid-22-oyl-CoA synthetase (Q0S4D7; physiological direction left-to-right; experimental; PMID:21987574, PMID:23024343, PMID:24244004)

Literature: PMID:24244004, PMID:21987574
